Regulon: SAM regulon
Species: Staphylococcus saprophyticus subsp. saprophyticus ATCC 15305
Database: RegPrecise 3
Biological process: Methionine biosynthesis
Effector: S-adenosylmethionine
Regulator family: RF00162
Regulog: SAM - Staphylococcaceae
Regulator type: RNA regulatory element
Size: 9 genes in 6 operons
Method: comparative genomics reconstruction; positions are relative to the first gene's start codon

Regulated operons:
Operon metQ2-SSP0249
  Element: TCTTATCAAGAGTGG... at -195 (score 87.8)
  metQ2 (SSP0248): Methionine ABC transporter substrate-binding protein
  SSP0249: Putative dehydrogenase
Operon metX
  Element: TCTTATTTCGAGAAG... at -159 (score 60.1)
  metX (SSP0012): Homoserine O-acetyltransferase (EC 2.3.1.31)
Operon mtnE
  Element: ACTTATCCAGAGAAG... at -166 (score 76.5)
  mtnE (SSP0294): N-succinyldiaminopimelate aminotransferase (EC 2.6.1.17)
Operon metN-metP-metQ
  Element: ACTCTTATCACGAGA... at -198 (score 84.2)
  metN (SSP1866): Methionine ABC transporter ATP-binding protein
  metP (SSP1865): Methionine ABC transporter permease protein
  metQ (SSP1864): Methionine ABC transporter substrate-binding protein
Operon metT
  Element: ACTTATCAAGAGAAG... at -179 (score 75.1)
  metT (SSP0578): Methionine transporter MetT
Operon metK
  Element: TCTTATCCTGAGTGG... at -221 (score 80.2)
  metK (SSP0976): S-adenosylmethionine synthetase (EC 2.5.1.6)
